MNXR151626: 4 hydroxyphenylacetate 3 monooxygenase nadh

Reaction: NADH (MNXM10) + H(+) (MNXM1) + 4-hydroxyphenylacetate (MNXM735208) + O2 (MNXM735438) = 3,4-dihydroxyphenylacetate (MNXM645) + NAD(+) (MNXM8) + H2O (WATER)
Mass and charge balanced.
Compounds:
- NADH (MNXM10; chebi:57945), C21H27N7O14P2, charge -2, SMILES NC(=O)C1=CN([C@@H]2O[C@H](COP(=O)([O-])OP(=O)([O-])OC[C@H]3O[C@@H](N4C=NC5=C4N=CN=C5N)[C@H](O)[C@@H]3O)[C@@H](O)[C@H]2O)C=CC1
- H(+) (MNXM1; mnx:PROTON), H, charge 1, SMILES [H+]
- 4-hydroxyphenylacetate (MNXM735208; chebi:48999), C8H7O3, charge -1, SMILES O=C([O-])CC1=CC=C(O)C=C1
- O2 (MNXM735438; chebi:15379), O2, charge 0, SMILES O=O
- 3,4-dihydroxyphenylacetate (MNXM645; chebi:17612), C8H7O4, charge -1, SMILES O=C([O-])CC1=CC=C(O)C(O)=C1
- NAD(+) (MNXM8; chebi:57540), C21H26N7O14P2, charge -1, SMILES NC(=O)C1=CC=C[N+]([C@@H]2O[C@H](COP(=O)([O-])OP(=O)([O-])OC[C@H]3O[C@@H](N4C=NC5=C4N=CN=C5N)[C@H](O)[C@@H]3O)[C@@H](O)[C@H]2O)=C1
- H2O (WATER; mnx:WATER), H2O, charge 0, SMILES [H]O[H]
EC numbers: 1.14.13.3 (Transferred entry: 1.14.14.9); 1.14.14.9 (4-hydroxyphenylacetate 3-monooxygenase)

The same reaction in each source database:
- BiGG 4HOXPACMON (4 hydroxyphenylacetate 3 monooxygenase nadh): H2O H2O + Nicotinamide adenine dinucleotide + 3-4-Dihydroxyphenylacetate = H+ + Nicotinamide adenine dinucleotide - reduced + O2 O2 + 4 Hydroxyphenylacetic acid C8H8O3
- BiGG 4HPAOX (HPA monooxygenase): H2O H2O + Nicotinamide adenine dinucleotide + 3-4-Dihydroxyphenylacetate = H+ + Nicotinamide adenine dinucleotide - reduced + O2 O2 + 4 Hydroxyphenylacetic acid C8H8O3
- BiGG HPA3MO (4 hydroxyphenylacetate 3 monooxygenase nadh): H2O H2O + Nicotinamide adenine dinucleotide + 3-4-Dihydroxyphenylacetate = H+ + Nicotinamide adenine dinucleotide - reduced + O2 O2 + 4-Hydroxyphenylacetate
- KEGG R02698 (4-hydroxyphenylacetate,NADH:oxygen oxidoreductase (3-hydroxylating)): 4-Hydroxyphenylacetate + Oxygen + NADH + H+ <=> 3,4-Dihydroxyphenylacetate + NAD+ + H2O
- ModelSEED rxn01945 (4-hydroxyphenylacetate,NADH:oxygen oxidoreductase (3-hydroxylating); R02698): NADH + O2 + H+ + 4-Hydroxyphenylacetate = H2O + NAD + Homoprotocatechuate
- VMH 4HP34DHPD: O2 + h + Nicotinamide adenine dinucleotide - reduced + 4-hydroxyphenylacetate => Water + Nicotinamide adenine dinucleotide + (3,4-dihydroxyphenyl)acetate
